Pathway figure: EP remodels purine and arginine metabolism, glutathione homeostasis, and the Krebs cycle in BMDMs
Paper: Metabolic Reprogramming of Mouse Bone Marrow Derived Macrophages Following Erythrophagocytosis. Alexis Catala, et al. Front Physiol. 2020;11:396. PMC7204509, F4
Candidate Homo sapiens genes, from OCR of the figure and alias matching: HPX, G6PD, MAL, CIT
Candidate Mus musculus genes, from OCR of the figure and alias matching: Hpx, 10T, Mal, Cit

Caption: EP remodels purine and arginine metabolism, glutathione homeostasis, and the Krebs cycle in BMDMs. Overview and downstream metabolites of purine metabolism with entry into this pathway beginning with adenosine triphosphate (ATP) (A). Overview of arginine (ARG) metabolism, GSH homeostasis, and the Krebs cycle (B). For all plots, the y-axis represents relative intensity (a.u.). *p ≤ 0.05; **p ≤ 0.01; ***p ≤ 0.001 (unpaired t-test, 2-tailed distribution). PO3, phosphate; URA, urate; AMP, adenosine monophosphate; NAM, nicotinamide; HPX, hypoxanthine; INO, inosine; XAN, xanthine; ALA, aminolevulinate; ASP, aspartate; 2HG, 2-hydroxyglutarate; SUCC, succinate; ORN, ornithine; OH-ISOU, hydroxyisourate; SPMD, spermidine; SPM, spermine; ITA, itaconate; FUM, fumarate; CIT, citrate; MAL, malate; αKG, α-ketoglutarate.
